Estradiol
Pusa sibirica, Comparative Toxicogenomics Database, MeSH D004958

Estradiol binds to protein:
- NR1I3 (PMID 23015691)
